Protein complexes predicted from mass spectrometry experiments, hu.MAP 3.0, confidence level 1 of 6 (1 is the highest)
Organism: Homo sapiens
Each line gives the genes, then the name.

GAL, MGAT4C -> Complex 03920.1
ULBP2, SLAMF8 -> Complex 03921.1
CNKSR3, SAMD12, ARHGAP39 -> Complex 03922.1
CNKSR2, SAMD10 -> Complex 03923.1
RGS5, GNLY -> Complex 03924.1
HTRA2, CXCL1, TRAF2, TRAF1, BIRC3, IKBKE, TANK, TBK1 -> Complex 03925.1
ADAM2, LRRC3 -> Complex 03926.1
CCN6, HGF, NOTCH1, NOTCH2, RBPJ, MAML1, WNT10A, NOTCH3 -> Complex 03927.1
GALP, B4GALT6 -> Complex 03928.1
UBD, LCN8, NUB1 -> Complex 03929.1
GJB3, PRND -> Complex 03930.1
MTX2, IMMT, SLC2A8, TRAK1, SAMM50 -> Complex 03931.1
CCR2, POTEE -> Complex 03932.1
DCUN1D5, FGFR1OP2, WNK2 -> Complex 03933.1
IFNA21, IFI44 -> Complex 03934.1
OVOL2, KLHL27 -> Complex 03935.1
LUC7L3, SON, SRSF6 -> Complex 03936.1
UFL1, UFM1, DDRGK1, CDK5RAP3, UBA5, UFC1 -> Complex 03937.1
CORT, HS3ST1, ST8SIA2 -> Complex 03938.1
TRAK2, RHOT1 -> Complex 03939.1
TSPAN7, HAVCR2 -> Complex 03940.1
C2, CD55 -> Complex 03941.1
RBSN, EHD4, EHD1 -> Complex 03942.1
DRD2, MSRA -> Complex 03943.1
GATC, QRSL1 -> Complex 03944.1
BMPR1B, TPRA1 -> Complex 03945.1
ZNF500, ZSCAN23 -> Complex 03946.1
ATP5ME, TAS2R41, PTH2, PIGM -> Complex 03947.1
CTAGE8, CREM, MIA3, SLC39A5, CTAGE6, MIA2, CTAGE1 -> Complex 03948.1
PDX1, NAV3, NAV2 -> Complex 03949.1
NADK, SERPINA10 -> Complex 03950.1
GAS2L2, GNE -> Complex 03951.1
SUPT4H1, PHF3 -> Complex 03952.1
SDHD, DHODH, SDHC -> Complex 03953.1
SSC4D, MARS2 -> Complex 03954.1
FOXO6, FOXO3, MAST3, SASH1, YWHAG, ANKRD34A, SH3RF3, AKT1S1, ZNF395 -> Complex 03955.1
PFDN1, TYMS, MTFR1L -> Complex 03956.1
IL6ST, ST14 -> Complex 03957.1
RHEB, SPATA19 -> Complex 03958.1
KHDRBS3, KHDRBS2 -> Complex 03959.1
